Pathway figure: Schema showing the major roles of butyrate in inhibiting atherosclerosis of mice in this study
Paper: Butyrate protects against high‐fat diet‐induced atherosclerosis via up‐regulating ABCA1 expression in apolipoprotein E‐deficiency mice. Yu Du, et al. Br J Pharmacol. 2020 Apr;177(8):1754-1772. PMC7070171, Figure 8
Automatic matches of the figure's words to Homo sapiens gene names (unchecked): ABCG1, SP1, ACOT1, ACOT2, PLIN2, PLIN5, VNN1, SLC2A4, GCK, CYP7A1, PREB

Caption: Schema showing the major roles of butyrate in inhibiting atherosclerosis of mice in this study. Butyrate treatment exerts multi‐faceted beneficial metabolic effects, such as remodelling gut microbiota, reducing hepatic steatosis, modulating lipid/glucose metabolism and, especially, improving RCT by up‐regulating ABCA1 through Sp1 pathway, all of which may eventually lead to ameliorating the development of atherosclerosis
